pinitol biosynthesis II

Source: MetaCyc pathway diagram

Identifier: PWY-6739

Processes:
1. SAM + myo-inositol => sequoyitol + H+ + SAH
2. sequoyitol + NAD+ <=> NADH + 2D-5-O-methyl-2,3,5/4,6-pentahydroxycyclohexanone + H+
   catalysed by: sequoyitol dehydrogenase (needs or is activated by glutathione, cys, L-dithiothreitol) (inhibited by p-chloromercuribenzoate, iodoacetate)
3. 2D-5-O-methyl-2,3,5/4,6-pentahydroxycyclohexanone + NADPH + H+ <=> NADP+ + D-pinitol
   catalysed by: D-pinitol dehydrogenase
